A biosynthetic gene cluster
Organism: Streptomyces sp. 307-9 (NCBI taxon 529089)
Biosynthetic class: NRPS, Type I; PKS, Type I
Locus: GU385216.1. Evidence linking the locus to the compound: Enzymatic assays
Annotation: completeness complete, quality questionable.

Genes, in cluster order
ADC79635.1 (211 aa, - strand): TamM. predicted role: biosynthetic, additional; domain order ACPS
ADC79636.1 (500 aa, + strand): TamL. predicted role: biosynthetic, additional
ADC79637.1 (5828 aa, + strand): TamAI. predicted role: biosynthetic; domain order PKS_KS(Hybrid-KS) - PKS_AT - PKS_PP - PKS_KS(Modular-KS) - PKS_AT - PKS_KR - ACP - PKS_KS(Modular-KS) - PKS_AT - PKS_KR - ACP - PKS_KS(Modular-KS) - PKS_AT - PKS_DH - PKS_KR - ACP - PKS_Docking_Cterm
ADC79638.1 (3365 aa, + strand): TamAII. predicted role: biosynthetic; domain order PKS_Docking_Nterm - PKS_KS(Modular-KS) - PKS_AT - PKS_KR - ACP - PKS_KS(Modular-KS) - PKS_AT - PKS_DH - PKS_KR - PKS_PP
ADC79639.1 (2801 aa, + strand): TamAIII. predicted role: biosynthetic; domain order PKS_KS(Modular-KS) - PKS_AT - PKS_DH - PKS_KR - ACP - PKS_KS(Modular-KS) - PKS_AT - ACP
ADC79640.1 (258 aa, + strand): TamB. predicted role: biosynthetic, additional; domain order Thioesterase
ADC79641.1 (276 aa, + strand): TamC
ADC79642.1 (1051 aa, + strand): TamD. predicted role: biosynthetic; domain order Condensation_LCL - AMP-binding - PCP
ADC79643.1 (276 aa, + strand): TamE
ADC79644.1 (512 aa, + strand): TamF
ADC79645.1 (697 aa, + strand): TamG
ADC79646.1 (937 aa, + strand): TamH. predicted role: regulatory
ADC79647.1 (413 aa, - strand): TamI. predicted role: biosynthetic, additional; domains p450
ADC79648.1 (498 aa, - strand): TamJ. predicted role: transport
ADC79649.1 (210 aa, + strand): TamK. predicted role: regulatory

Assembly line
Module 0 on ADC79637.1 (PKS modular): ketosynthase - acyltransferase - ACP
Module 1 on ADC79637.1 (PKS modular): ketosynthase - acyltransferase - ketoreductase - ACP
Module 2 on ADC79637.1 (PKS modular): ketosynthase - acyltransferase - ketoreductase (stereochemistry A) - ACP
Module 3 on ADC79637.1 (PKS modular): ketosynthase - acyltransferase - dehydratase - ketoreductase (stereochemistry A) - ACP
Module 4 on ADC79638.1 (PKS modular): ketosynthase - acyltransferase - ketoreductase (stereochemistry B) - ACP
Module 5 on ADC79638.1 (PKS modular): ketosynthase - acyltransferase - dehydratase - ketoreductase (stereochemistry A) - ACP
Module 6 on ADC79639.1 (PKS modular): ketosynthase - acyltransferase - dehydratase - ketoreductase (stereochemistry A) - ACP
Module 7 on ADC79639.1 (PKS modular): ketosynthase - acyltransferase - ACP
Module 8 on ADC79642.1 (NRPS type1): condensation (LCL) - adenylation selecting glycine [Sequence-based prediction]

References: PMID 20127927

This cluster makes tirandamycin (MIBiG BGC0001052).

Compounds
tirandamycin: C22H27NO7, 417.1788 Da; SMILES C[C@H]1[C@@H]2C(=O)[C@H]3[C@](O3)([C@@](O2)(O[C@@H]1[C@H](C)/C=C(\C)/C=C/C(=O)C4=C(NCC4=O)O)C)C; bioactivity: antibacterial; database ids npatlas:NPA017695